Organism: Homo sapiens
Source: CollecTRI2
Regulator class: candidate transcription cofactor
Content: signed links from curated resources and from text mining of abstracts (ExTRI2); counts in brackets are statements of an increase or a decrease

Activated targets (25):
- BGLAP (bone gamma-carboxyglutamate protein): ExTRI2 (2 up, 0 down); PMID 25155898, 16286645
- CALD1 (caldesmon 1): ExTRI2; PMID 12535643
- CCN2 (cellular communication network factor 2): ExTRI2; PMID 24498049
- CDKN1A (cyclin dependent kinase inhibitor 1A): ExTRI2; PMID 23553737
- COL1A1 (collagen type I alpha 1 chain): ExTRI2; PMID 24498049
- COL1A2 (collagen type I alpha 2 chain): ExTRI2; PMID 24498049
- COL3A1 (collagen type III alpha 1 chain): ExTRI2; PMID 24498049
- CRYAB (crystallin alpha B): ExTRI2; PMID 19538478
- FHL1 (four and a half LIM domains 1): ExTRI2; PMID 28369518
- GLB1 (galactosidase beta 1): ExTRI2; PMID 23553737
- HAND2 (heart and neural crest derivatives expressed 2): GOA
- IL6 (interleukin 6): ExTRI2, SIGNOR (7 up, 0 down); PMID 18177723, 35547732
- ITGAV (integrin subunit alpha V): ExTRI2; PMID 24909560
- ITGB3 (integrin subunit beta 3): ExTRI2; PMID 16968888
- MARCKSL1 (MARCKS like 1): ExTRI2; PMID 28369518
- MIR23A (microRNA 23a): ExTRI2; PMID 24336651
- MTOR (mechanistic target of rapamycin kinase): ExTRI2; PMID 33145270
- NFATC1 (nuclear factor of activated T cells 1): ExTRI2 (2 up, 0 down); PMID 16968888, 37215988
- NFATC4 (nuclear factor of activated T cells 4): ExTRI2; PMID 35332122
- NOX4 (NADPH oxidase 4): ExTRI2; PMID 34400329
- PRKAB1 (protein kinase AMP-activated non-catalytic subunit beta 1): ExTRI2 (2 up, 0 down); PMID 24909560
- RUNX2 (RUNX family transcription factor 2): ExTRI2 (2 up, 0 down); PMID 16960140, 16286645
- TGFB1 (transforming growth factor beta 1): ExTRI2; PMID 24498049, 34775880
- TIMP1 (TIMP metallopeptidase inhibitor 1): ExTRI2; PMID 24498049
- TP53 (tumor protein p53): ExTRI2; PMID 23553737

Repressed targets (14):
- CDH1 (cadherin 1): ExTRI2; PMID 33169579
- CDK4 (cyclin dependent kinase 4): ExTRI2; PMID 12453415
- CDKN1B (cyclin dependent kinase inhibitor 1B): ExTRI2; PMID 17072859
- CYBB (cytochrome b-245 beta chain): ExTRI2; PMID 33615888
- DNM2 (dynamin 2): ExTRI2; PMID 27725702
- GJA1 (gap junction protein alpha 1): ExTRI2; PMID 24498049, 18662696
- INSR (insulin receptor): ExTRI2; PMID 28369518
- MCM7 (minichromosome maintenance complex component 7): GOA; PMID 24161931
- MEF2D (myocyte enhancer factor 2D): ExTRI2; PMID 32271716
- PRKAG3 (protein kinase AMP-activated non-catalytic subunit gamma 3): ExTRI2; PMID 15975979
- SCN5A (sodium voltage-gated channel alpha subunit 5): ExTRI2 (0 up, 2 down); PMID 24498049, 18662696
- SLC16A3 (solute carrier family 16 member 3): ExTRI2; PMID 35324524
- TLR9 (toll like receptor 9): ExTRI2; PMID 31470365
- UTRN (utrophin): ExTRI2 (2 up, 1 down); PMID 16793906, 14681302

Targets with no sign in the literature, given a positive sign by the database's default rules (12):
- AQP2 (aquaporin 2): ExTRI2; PMID 16735444
- CCL5 (C-C motif chemokine ligand 5): ExTRI2; PMID 34775880
- CDK9 (cyclin dependent kinase 9): ExTRI2; PMID 19351742
- GJA5 (gap junction protein alpha 5): ExTRI2; PMID 18662696
- HIF1A (hypoxia inducible factor 1 subunit alpha): ExTRI2; PMID 19351742
- IFNA1 (interferon alpha 1): ExTRI2; PMID 31470365
- KCNJ8 (potassium inwardly rectifying channel subfamily J member 8): ExTRI2; PMID 19422382
- MIR99A (microRNA 99a): ExTRI2; PMID 33145270
- NFAT5 (nuclear factor of activated T cells 5): ExTRI2; PMID 19074476
- NFATC3 (nuclear factor of activated T cells 3): ExTRI2; PMID 19351742
- NOS2 (nitric oxide synthase 2): ExTRI2; PMID 34775880
- PRKAG1 (protein kinase AMP-activated non-catalytic subunit gamma 1): ExTRI2; PMID 15975979

Regulator: PPP3CA (protein phosphatase 3 catalytic subunit alpha)
